linalool
organism not stated, Comparative Toxicogenomics Database, MeSH C018584

Linalool binds to protein:
- CYP2B6 (PMID 29723517)
